Pathway figure: Significant sub-networks (see also ) found among the lists of most essential genes, ranked by the RIGER parameter, obtained for both cell lines: (A) Jurkat and (B) K562
Paper: Discovering the hidden sub-network component in a ranked list of genes or proteins derived from genomic experiments. Luz García-Alonso, et al. Nucleic Acids Res. 2012 Nov;40(20):e158-e158. PMC3488210, Figure 5
Possible Homo sapiens genes, matched automatically to the figure's text: MYC, VPS72, XAB2, YEATS4, LYAR, MBIP, CNBP, ARHGDIA, RELB, ATM, RELA, MCCC2, RPS7, MAGEB2, RPL7

Caption: Significant sub-networks (see also ) found among the lists of most essential genes, ranked by the RIGER parameter, obtained for both cell lines: (A) Jurkat and (B) K562. Genes are colored according to their main functions (KEGG terms): pale blue: connecting protein; blue: MAPK signaling pathway; green: ribosome; yellow: proteasome; pink: cell cycle; magenta: apoptosis; orange: spliceosome and pale green: RIG-I-like receptor signaling pathway.
